SPBC56F2.05c regulon
Schizosaccharomyces pombe, Gene Ontology annotations (PomBase)

Regulator gene: transcription factor

Targets (28):
- SPOM_SPAC1327.01C (SPAC1327.01c), transcription factor: target of RNA polymerase II cis-regulatory region sequence-specific DNA binding, high-throughput direct assay, PMID 40015273
- sld3 (SPAC24H6.06), DNA replication pre-initiation complex subunit Sld3: target of RNA polymerase II cis-regulatory region sequence-specific DNA binding, high-throughput direct assay, PMID 40015273
- SPOM_SPAC26H5.07C (SPAC26H5.07c), seven transmembrane receptor protein: target of RNA polymerase II cis-regulatory region sequence-specific DNA binding, high-throughput direct assay, PMID 40015273
- adh4 (SPAC5H10.06c), alcohol dehydrogenase Adh4: target of RNA polymerase II cis-regulatory region sequence-specific DNA binding, high-throughput direct assay, PMID 40015273
- SPOM_SPAC5H10.07 (SPAC5H10.07), uncharacterized protein: target of RNA polymerase II cis-regulatory region sequence-specific DNA binding, high-throughput direct assay, PMID 40015273
- SPOM_SPACUNK4.15 (SPACUNK4.15), 2',3'-cyclic-nucleotide 3'-phosphodiesterase: target of RNA polymerase II cis-regulatory region sequence-specific DNA binding, high-throughput direct assay, PMID 40015273
- pof15 (SPAPB1A10.14), F-box protein: target of RNA polymerase II cis-regulatory region sequence-specific DNA binding, high-throughput direct assay, PMID 40015273
- agl1 (SPAPB24D3.10c), maltose alpha-glucosidase Agl1: target of RNA polymerase II cis-regulatory region sequence-specific DNA binding, high-throughput direct assay, PMID 40015273
- exg1 (SPBC1105.05), cell wall glucan 1,6-beta-glucosidase Exg1: target of RNA polymerase II cis-regulatory region sequence-specific DNA binding, high-throughput direct assay, PMID 40015273
- frp1 (SPBC1683.09c), Fe(3+)-chelate reductase Frp1: target of RNA polymerase II cis-regulatory region sequence-specific DNA binding, high-throughput direct assay, PMID 40015273
- fkh2 (SPBC16G5.15c), DNA-binding forkhead transcription factor Fkh2: target of RNA polymerase II cis-regulatory region sequence-specific DNA binding, high-throughput direct assay, PMID 40015273
- ubp11 (SPBC19C2.04c), ubiquitin hydrolase Ubp11: target of RNA polymerase II cis-regulatory region sequence-specific DNA binding, high-throughput direct assay, PMID 40015273
- psu2 (SPBC2G2.17c), beta-glucosidase Psu2: target of RNA polymerase II cis-regulatory region sequence-specific DNA binding, high-throughput direct assay, PMID 40015273
- wpl1 (SPBC428.17c), WAPL family protein: target of RNA polymerase II cis-regulatory region sequence-specific DNA binding, high-throughput direct assay, PMID 40015273
- cdt1 (SPBC428.18), DNA replication licensing factor Cdt1: target of RNA polymerase II cis-regulatory region sequence-specific DNA binding, high-throughput direct assay, PMID 40015273
- clu1 (SPBC530.06c), protein Clu1: target of RNA polymerase II cis-regulatory region sequence-specific DNA binding, high-throughput direct assay, PMID 40015273
- tal1 (SPCC1020.06c), transaldolase: target of RNA polymerase II cis-regulatory region sequence-specific DNA binding, high-throughput direct assay, PMID 40015273
- spo13 (SPCC1183.12), protein Spo13: target of RNA polymerase II cis-regulatory region sequence-specific DNA binding, high-throughput direct assay, PMID 40015273
- mug146 (SPCC1235.12c), protein mug46: target of RNA polymerase II cis-regulatory region sequence-specific DNA binding, high-throughput direct assay, PMID 40015273
- ght6 (SPCC1235.13), plasma membrane glucose/fructose:proton symporter Ght6: target of RNA polymerase II cis-regulatory region sequence-specific DNA binding, high-throughput direct assay, PMID 40015273
- tpi1 (SPCC24B10.21), triose-phosphate isomerase Tpi1: target of RNA polymerase II cis-regulatory region sequence-specific DNA binding, high-throughput direct assay, PMID 40015273
- pog1 (SPCC24B10.22), DNA polymerase: target of RNA polymerase II cis-regulatory region sequence-specific DNA binding, high-throughput direct assay, PMID 40015273
- SPOM_SPCC576.17C (SPCC576.17c), pyridoxamine/pyridoxine/pyridoxal transmembrane transporter: target of RNA polymerase II cis-regulatory region sequence-specific DNA binding, high-throughput direct assay, PMID 40015273
- SPOM_SPNCRNA.1159 (SPNCRNA.1159), ncRNA: target of RNA polymerase II cis-regulatory region sequence-specific DNA binding, high-throughput direct assay, PMID 40015273
- SPOM_SPNCRNA.1601 (SPNCRNA.1601), ncRNA: target of RNA polymerase II cis-regulatory region sequence-specific DNA binding, high-throughput direct assay, PMID 40015273
- SPOM_SPNCRNA.1609 (SPNCRNA.1609), ncRNA: target of RNA polymerase II cis-regulatory region sequence-specific DNA binding, high-throughput direct assay, PMID 40015273
- SPOM_SPNCRNA.226 (SPNCRNA.226), ncRNA: target of RNA polymerase II cis-regulatory region sequence-specific DNA binding, high-throughput direct assay, PMID 40015273
- SPOM_SPNCRNA.439 (SPNCRNA.439), ncRNA: target of RNA polymerase II cis-regulatory region sequence-specific DNA binding, high-throughput direct assay, PMID 40015273
